Pathway: GDP-alpha-D-mannose biosynthesis
Organism: Cryptococcus deneoformans (strain JEC21 / ATCC MYA-565) (Cryptococcus neoformans var. neoformans serotype D)

Class: Nucleotide-sugar biosynthesis

Sub-pathway: alpha-D-mannose 1-phosphate from D-fructose 6-phosphate
Step 1 of 2: Mannose-6-phosphate isomerase, gene MAN1 (CNI02370), UniProt Q9HFU4, EC 5.3.1.8
  D-mannose 6-phosphate = D-fructose 6-phosphate [RHEA:12356]
  Cofactors: Zn(2+)
  Location: Cytoplasm
  Function: Involved in the synthesis of the GDP-mannose and dolichol-phosphate-mannose required for a number of critical mannosyl transfer reactions.

Sub-pathway: GDP-alpha-D-mannose from alpha-D-mannose 1-phosphate (GTP route)
Step 1 of 1: Mannose-1-phosphate guanyltransferase, gene MPG1 (CNC03020), UniProt P0CO20, EC 2.7.7.13
  alpha-D-mannose 1-phosphate + GTP + H(+) = GDP-alpha-D-mannose + diphosphate [RHEA:15229]
  Location: Cytoplasm
  Function: Involved in cell wall synthesis where it is required for glycosylation. Involved in cell cycle progression through cell-size checkpoint (By similarity).
